Pharmacological Modulation of Nrf2/HO-1 Signaling Pathway as a Therapeutic Target of Parkinson’s Disease
Pharmacological Modulation of Nrf2/HO-1 Signaling Pathway as a Therapeutic Target of Parkinson’s Disease. Yumin Wang, et al. Front Pharmacol. 2021;12:757161. PMC8650509, F3

Mitochondrial dysfunction and OS in PD. The mechanism of mitochondrial dysfunction and OS highlights the inhibition of mitochondrial complex I (CI) and associated ROS production leading to loss of dopaminergic neurons in PD.

Possible Mus musculus genes, matched automatically to the figure's text: ci, oh, Os, Pd
